BAG956
Homo sapiens, Comparative Toxicogenomics Database, MeSH C528809

BAG956 results in decreased phosphorylation of protein:
- AKT1, EIF4EBP1, RPS6 (PMID 22885370)

BAG956 results in increased cleavage of protein:
- CASP3 (PMID 22885370)
